Organism: Homo sapiens
Source: UniProt keyword, keyword

Members (1417):
1. AAAS, ABI1, ABI2, ABL1, ABL2, ABLIM1, ABRA, ABRAXAS2, ACOT13, ACTA1, ACTA2, ACTB, ACTBL2, ACTC1, ACTG1, ACTG2, ACTL7A, ACTL7B, ACTL8, ACTL9, ACTN1, ACTN4, ACTR10, ACTR1A, ACTR1B, ACTR2, ACTR3, ACTR3B, ACTR6, ACTRT1, ACTRT2, ACTRT3, ADCY10, ADD1, ADD2, ADD3, AFAP1, AFAP1L1, AFG2A, AFG2B, AGBL2, AGBL4, AGBL5, AHI1, AIF1, AIF1L, AJUBA, AK8, AKAP11, AKAP12
2. AKAP9, AKNA, ALDOB, ALMS1, ALOX15B, ALPK1, AMBRA1, AMPH, ANAPC5, ANAPC7, ANK1, ANK2, ANK3, ANKRA2, ANKRD53, ANLN, ANXA11, APBB1IP, APC, APC2, APPBP2, ARAP3, ARC, ARFGEF2, ARHGAP21, ARHGAP24, ARHGAP26, ARHGAP35, ARHGEF18, ARHGEF2, ARL13B, ARL2, ARL2BP, ARL3, ARL6, ARL6IP5, ARL8A, ARL8B, ARMC9, ARPC1A, ARPC1B, ARPC2, ARPC3, ARPC4, ARPC5, ARPC5L, ASB2, ASPM, ATAT1, ATF4
3. ATF5, ATM, ATP6V1D, ATXN10, ATXN7, AUNIP, AURKA, AURKB, AURKC, AUTS2, AVIL, B9D1, B9D2, BAIAP2, BAIAP2L1, BBLN, BBOF1, BBS1, BBS2, BBS4, BBS5, BBS7, BBS9, BCAS3, BCCIP, BCL2L1, BCL2L10, BEX4, BFSP1, BFSP2, BICD2, BICDL1, BIN3, BIRC5, BIRC6, BLOC1S2, BOD1, BOD1L2, BRCA2, BRCC3, BRK1, BRSK1, BRSK2, BRWD1, BSN, BUB1B, C10orf90, C11orf97, C2CD3, CABCOCO1
4. CABP1, CABYR, CADPS2, CALCOCO2, CALD1, CALM1, CALM2, CALM3, CAMK2B, CAMSAP1, CAMSAP2, CAMSAP3, CAPN6, CAPZA1, CAPZA3, CAPZB, CARMIL1, CARMIL2, CASS4, CATIP, CBY1, CC2D1A, CC2D2A, CCAR2, CCDC102B, CCDC112, CCDC116, CCDC117, CCDC120, CCDC124, CCDC13, CCDC14, CCDC141, CCDC146, CCDC15, CCDC18, CCDC181, CCDC22, CCDC28B, CCDC38, CCDC39, CCDC42, CCDC57, CCDC6, CCDC61, CCDC65, CCDC66, CCDC68, CCDC69, CCDC78
5. CCDC8, CCDC81, CCDC85B, CCDC88A, CCDC88B, CCDC92, CCIN, CCNB1, CCNF, CCP110, CCSAP, CCSER2, CCT4, CCT5, CCT8, CD2AP, CDC14A, CDC16, CDC20, CDC25B, CDC27, CDC42, CDC42EP1, CDC42EP2, CDC42EP3, CDC42EP4, CDC42EP5, CDC42SE1, CDC42SE2, CDCA8, CDK1, CDK10, CDK2, CDK5RAP2, CDK5RAP3, CDK6, CDKL5, CENATAC, CENPE, CENPF, CENPV, CEP104, CEP112, CEP120, CEP126, CEP128, CEP131, CEP135, CEP152, CEP162
6. CEP164, CEP170, CEP170B, CEP19, CEP192, CEP20, CEP250, CEP290, CEP295, CEP350, CEP41, CEP43, CEP44, CEP55, CEP57, CEP57L1, CEP63, CEP68, CEP70, CEP72, CEP76, CEP78, CEP83, CEP85, CEP85L, CEP89, CEP95, CEP97, CETN1, CETN2, CETN3, CFAP100, CFAP107, CFAP126, CFAP141, CFAP144, CFAP144P1, CFAP157, CFAP161, CFAP184, CFAP20, CFAP206, CFAP210, CFAP221, CFAP251, CFAP263, CFAP276, CFAP298, CFAP300, CFAP410
7. CFAP43, CFAP44, CFAP45, CFAP46, CFAP47, CFAP52, CFAP53, CFAP54, CFAP57, CFAP58, CFAP61, CFAP68, CFAP70, CFAP73, CFAP74, CFAP77, CFAP90, CFAP91, CFAP95, CFAP96, CFL1, CFL2, CHAMP1, CHD3, CHD4, CHEK1, CHP1, CIAO2B, CIB1, CIBAR1, CIBAR2, CILK1, CIMAP1A, CIMIP2A, CIMIP2B, CIMIP2C, CIMIP3, CIR1, CKAP2, CKAP2L, CKAP4, CKAP5, CLASP1, CLASP2, CLIC4, CLIC5, CLIP1, CLIP2, CLNS1A, CLTA
8. CLTC, CLXN, CNTLN, CNTRL, CNTROB, COBL, CORO1A, CORO1B, CORO1C, CORO2B, COTL1, CPAP, CPLANE2, CRACR2A, CRMP1, CROCC, CSAG1, CSNK1A1, CSNK1D, CSPP1, CSRP3, CSTPP1, CTDP1, CTNNA1, CTNNA2, CTNNA3, CTNNAL1, CTNNB1, CTTN, CTTNBP2NL, CUL3, CUL7, CYB5D1, CYLC1, CYLC2, CYLD, CYS1, DAAM1, DAG1, DAPK1, DAPK3, DAW1, DBNL, DCAF1, DCAF12, DCDC1, DCDC2, DCLK2, DCLRE1B, DCTN1
9. DCTN2, DCTN3, DCTN4, DCTN5, DCTN6, DCUN1D5, DDX11, DDX3X, DEF6, DENND2A, DGKG, DGKQ, DHX9, DIAPH1, DIDO1, DISC1, DIXDC1, DLG5, DLGAP5, DMD, DMTN, DNAAF1, DNAH1, DNAH10, DNAH11, DNAH12, DNAH14, DNAH17, DNAH2, DNAH3, DNAH5, DNAH6, DNAH7, DNAH8, DNAH9, DNAI1, DNAI2, DNAI4, DNAJC24, DNAJC7, DNAL1, DNAL4, DNM2, DNM3, DNMBP, DOCK2, DPYSL2, DRC1, DRC12, DRC3
10. DRC7, DST, DTL, DUSP21, DUSP3, DYDC1, DYNC1H1, DYNC1I1, DYNC1I2, DYNC1LI1, DYNC1LI2, DYNC2H1, DYNC2I1, DYNC2I2, DYNC2LI1, DYNLL1, DYNLL2, DYNLRB1, DYNLRB2, DYNLT1, DYNLT2, DYNLT3, DYNLT4, DYRK3, DZANK1, DZIP1, DZIP1L, ECPAS, ECT2, EEF1AKMT3, EFCAB2, EFCAB6, EFHB, EFHC1, EFHC2, ELMOD3, EML1, EML2, EML3, EML4, EML5, EML6, ENAH, ENC1, ENKD1, ENKUR, ENTR1, EPB41, EPB41L1, EPB41L2
11. EPB41L3, EPB41L4A, EPB42, EPPK1, ERC1, ERC2, ERCC2, ERCC6L2, ERMN, ESPN, EVC, EVC2, EVI5, EVL, EVPL, EXOC4, EYS, EZR, FAAH, FAM107A, FAM110A, FAM110B, FAM110C, FAM161A, FAM184A, FAM234B, FAM83D, FAM83H, FANK1, FBF1, FBLIM1, FBXL13, FBXL7, FBXO31, FBXO5, FER, FERMT1, FERMT2, FES, FEZ1, FGD1, FGD2, FGD3, FGD4, FGD5, FGD6, FGR, FHOD1, FHOD3, FIGN
12. FILIP1, FIRRM, FKBP4, FLCN, FLII, FLNA, FLNB, FLNC, FMN2, FNBP1, FNBP1L, FRMD4A, FRMD4B, FRY, FSCN1, FSCN2, FSCN3, FSD1, FTCD, FUZ, GABARAP, GABARAPL1, GABARAPL3, GAN, GAPDH, GAS2, GAS2L1, GAS2L2, GAS2L3, GAS8, GDPD2, GIT1, GLG1, GNAI1, GNAI2, GNAI3, GOLGA2, GPER1, GPHN, GPSM2, GRIN2B, GSN, GTSE1, HAP1, HASPIN, HAUS1, HAUS2, HAUS3, HAUS4, HAUS5
13. HAUS6, HAUS7, HAUS8, HCK, HDAC6, HECW2, HEPACAM2, HERC2, HMMR, HNRNPU, HOOK1, HOOK2, HOOK3, HSF1, HSPA1A, HSPA1B, HSPA2, HSPB1, HYDIN, HYLS1, IFT122, IFT140, IFT20, IFT43, IFT46, IFT57, IFT80, IFT81, IFT88, IK, ILK, INCENP, INO80, INPP5D, INPP5E, INPPL1, INTU, INVS, IPP, IQCA1, IQCB1, IQCD, IQCG, IQUB, IRAG2, IST1, ITGB1BP1, ITPKA, ITPKB, IVNS1ABP
14. JADE1, JAKMIP1, JMY, JTB, JUP, KALRN, KANSL1, KANSL3, KAT2A, KAT2B, KAT5, KATNA1, KATNAL1, KATNAL2, KATNB1, KATNBL1, KATNIP, KAZN, KBTBD8, KCNAB2, KCNC3, KHDC3L, KIAA0586, KIAA0753, KIAA1217, KIF11, KIF12, KIF13A, KIF13B, KIF14, KIF15, KIF16B, KIF17, KIF18A, KIF18B, KIF19, KIF1A, KIF1B, KIF1C, KIF20A, KIF20B, KIF21A, KIF21B, KIF22, KIF23, KIF24, KIF25, KIF26A, KIF26B, KIF27
15. KIF2A, KIF2B, KIF2C, KIF3A, KIF3B, KIF3C, KIF4A, KIF4B, KIF5A, KIF5B, KIF5C, KIF6, KIF7, KIF9, KIFBP, KIFC1, KIFC2, KIFC3, KITLG, KIZ, KLC1, KLC2, KLC3, KLC4, KLHL1, KLHL2, KLHL21, KLHL22, KLHL3, KLHL4, KLHL41, KLHL42, KLHL5, KMT2E, KNSTRN, KNTC1, KRIT1, KRT71, KY, LASP1, LATS1, LATS2, LCA5, LCP1, LDB3, LEMD2, LIMA1, LIMCH1, LIMK1, LIMK2
16. LLGL1, LMOD1, LMOD2, LMOD3, LRGUK, LRP1, LRRC23, LRRC26, LRRC45, LRRC49, LRRCC1, LRRK2, LRWD1, LSM14A, LUZP1, LZTS2, LZTS3, MACF1, MAD1L1, MAD2L1, MAD2L1BP, MAD2L2, MAEA, MAGI2, MAK, MAP10, MAP1A, MAP1B, MAP1LC3A, MAP1LC3B, MAP1LC3B2, MAP1LC3C, MAP1S, MAP2, MAP2K1, MAP2K6, MAP3K11, MAP4, MAP6, MAP6D1, MAP7, MAP7D1, MAP7D2, MAP7D3, MAP9, MAPK1, MAPK15, MAPKBP1, MAPRE1, MAPRE2
17. MAPRE3, MAPT, MARCKS, MARCKSL1, MARK1, MARK2, MARK4, MARVELD1, MAST1, MAST2, MASTL, MATCAP1, MCPH1, MCRS1, MDM1, MEFV, MIB1, MICAL1, MICAL3, MICALL1, MICALL2, MID1, MID1IP1, MID2, MISP, MKKS, MKS1, MLF1, MLLT11, MMS19, MNS1, MPHOSPH9, MPLKIP, MPP2, MPRIP, MSN, MSRB1, MTA1, MTCL1, MTCL2, MTSS1, MTUS1, MTUS2, MVB12A, MYCBP2, MYH9, MYL9, MYLK, MYO10, MYO15A
18. MYO18A, MYO19, MYO1E, MYO3A, MYO3B, MYO7A, MYO7B, MYO9B, MYOT, MYZAP, MZT1, MZT2A, MZT2B, NAV1, NCKAP5L, NDE1, NDEL1, NDRG1, NEB, NEDD1, NEDD9, NEFH, NEFL, NEFM, NEIL1, NEK1, NEK2, NEK6, NEK7, NEK8, NEURL4, NEXN, NF2, NFS1, NIN, NINL, NLRP3, NME3, NME5, NME7, NME9, NOS3, NOSTRIN, NPHP1, NPHP4, NPM1, NR1I3, NR3C1, NSFL1C, NSMF
19. NSUN2, NUBP1, NUBP2, NUDC, NUDCD2, NUMA1, NUP62, NUP85, NUSAP1, OBSL1, ODAD1, ODAD2, ODAD3, ODAD4, ODF1, ODF2, ODF2L, OFD1, OSBPL10, PACRG, PACSIN2, PAFAH1B1, PAK1, PALLD, PARD3, PARD6A, PARP3, PARP4, PARVA, PARVB, PARVG, PBXIP1, PCM1, PCNT, PDCD6IP, PDE4D, PDE4DIP, PDE6D, PDLIM1, PDLIM2, PDLIM4, PDLIM7, PDXP, PEAK1, PFN1, PFN2, PFN3, PGM5, PHF1, PIAS1
20. PIBF1, PICK1, PIDD1, PIERCE1, PIERCE2, PIN4, PJA2, PKHD1, PKN2, PKP4, PLA2G3, PLEC, PLEK2, PLEKHA7, PLEKHG3, PLEKHG6, PLEKHH2, PLK1, PLK2, PLK3, PLK4, POC1A, POC1B, POC5, POTEKP, PPL, PPP1CC, PPP1R12A, PPP1R12B, PPP1R12C, PPP1R18, PPP1R35, PPP1R42, PPP1R9A, PPP1R9B, PPP2CA, PPP2CB, PPP2R2B, PPP4C, PPP4R2, PPP4R3A, PPP4R3B, PRC1, PREPL, PRKCE, PROSER3, PRPF19, PRPH, PSKH1, PSRC1
21. PSTPIP1, PTK2, PTP4A1, PTPN13, PTPN14, PTPN20, PTPN21, PTPN23, PTPN3, PTPN4, PTPN7, PXN, RAB10, RAB11FIP3, RAB11FIP4, RAB24, RAB28, RAB29, RAB34, RAB3IP, RAB6C, RAB8A, RABEP2, RABGAP1, RABL2B, RAC3, RACGAP1, RAD18, RAD21, RAD51, RAD51D, RAE1, RAI14, RALBP1, RANGAP1, RAPH1, RAPSN, RASSF1, RASSF10, RASSF3, RASSF5, RASSF7, RBBP6, RCC2, RDX, RELB, RFLNA, RFLNB, RGCC, RGS14
22. RHOA, RHOF, RIBC1, RIBC2, RIF1, RIGI, RILPL1, RILPL2, RIMBP3, RIMBP3B, RIMBP3C, RIN1, RIPOR2, RITA1, RMDN1, RMDN2, RMDN3, RND1, RNF128, RNF19A, ROCK1, ROCK2, RP1, RP1L1, RPGR, RPGRIP1L, RPS3, RPS7, RRP7A, RSPH1, RSPH10B, RSPH10B2, RSPH14, RSPH3, RSPH4A, RSPH6A, RSPH9, RTN2, RTRAF, RTTN, RUSC1, RUVBL1, S100A12, S100A8, S100A9, SAC3D1, SASS6, SAXO1, SAXO4, SBDS
23. SCIN, SCLT1, SCYL1, SDCBP, SDCCAG8, SEPTIN1, SEPTIN10, SEPTIN11, SEPTIN12, SEPTIN14, SEPTIN2, SEPTIN3, SEPTIN5, SEPTIN6, SEPTIN7, SEPTIN8, SEPTIN9, SFI1, SGCA, SGCB, SGCD, SGCE, SGCG, SGCZ, SGO1, SH3KBP1, SHCBP1, SHCBP1L, SHROOM1, SHROOM2, SHROOM3, SHROOM4, SHTN1, SIPA1L1, SIRT2, SKA1, SKA2, SKA3, SLAIN1, SLAIN2, SLF1, SLMAP, SMTN, SNCG, SNTA1, SNTB1, SNTB2, SNTG1, SNTG2, SNX10
24. SORBS1, SORBS3, SPACA9, SPAG16, SPAG17, SPAG4, SPAG5, SPAG6, SPAG8, SPAST, SPATA7, SPATC1, SPDL1, SPECC1L, SPEF1, SPICE1, SPIRE1, SPIRE2, SPMIP10, SPMIP11, SPMIP4, SPMIP5, SPMIP6, SPMIP8, SPMIP9, SPOUT1, SPRY2, SPTA1, SPTAN1, SPTB, SPTBN1, SPTBN2, SPTBN4, SPTBN5, SRC, SRCIN1, SSH1, SSH2, SSH3, SSNA1, SSX1, SSX2IP, STARD9, STIL, STIM1, STK3, STK33, STK36, STK38L, STMN1
25. STOM, STOML2, STOX1, STX1B, SVBP, SVIL, SWAP70, SYBU, SYMPK, SYNE1, SYNE2, SYNJ2, SYNM, SYNPO, SYNPO2, SYNPO2L, TACC1, TACC2, TACC3, TAOK2, TAPT1, TBC1D21, TBC1D31, TBCA, TBCB, TBCCD1, TBCD, TBCE, TBCEL, TBCK, TCHP, TCP1, TCP11L2, TCTE1, TCTN1, TCTN2, TEC, TEDC1, TEDC2, TEK, TEKT1, TEKT2, TEKT3, TEKT4, TEKT5, TEKTIP1, TEKTL1, TENM1, TENT5C, TERF1
26. TESK1, TEX9, TGFB1I1, TLK2, TLN1, TLN2, TM4SF19, TM9SF2, TMEM201, TMEM216, TMEM67, TMOD1, TMOD2, TMOD3, TMOD4, TMSB10, TMSB15A, TMSB15B, TMSB15C, TMSB4X, TMSB4Y, TMUB1, TNIK, TNKS, TNKS1BP1, TNS1, TNS4, TOGARAM1, TOPBP1, TOR1A, TP53, TPGS1, TPGS2, TPM1, TPM2, TPM3, TPM4, TPPP, TPPP3, TPR, TPX2, TRADD, TRAF3IP1, TRAF4, TRAPPC14, TRIB2, TRIM36, TRIM43, TRIM46, TRIM54
27. TRIM67, TRIM69, TRIM75, TRIM9, TRIOBP, TRIP10, TRIP11, TRIP4, TRIP6, TSG101, TSGA10, TSKS, TSSK2, TSSK6, TTBK2, TTC17, TTC21B, TTC23L, TTC28, TTC29, TTC8, TTLL1, TTLL11, TTLL12, TTLL3, TTLL4, TTLL5, TTLL6, TTLL7, TTLL8, TTLL9, TUBA1A, TUBA1B, TUBA1C, TUBA3C, TUBA3D, TUBA3E, TUBA4A, TUBA4B, TUBA8, TUBAL3, TUBB, TUBB1, TUBB2A, TUBB2B, TUBB3, TUBB4A, TUBB4B, TUBB6, TUBB8
28. TUBB8B, TUBD1, TUBE1, TUBG1, TUBG2, TUBGCP2, TUBGCP3, TUBGCP4, TUBGCP5, TUBGCP6, TWF1, TWF2, TXNDC9, UACA, UBR4, UBXN11, UBXN2B, UBXN6, UNC119, USH1C, USH1G, USP20, USP26, USP33, USP50, USP9X, UTRN, UXT, VASH2, VASP, VCL, VIL1, VIM, VPS4A, WAS, WASF1, WASF2, WASF3, WASH2P, WASH3P, WASHC1, WASL, WDPCP, WDR1, WDR11, WDR19, WDR35, WDR47, WDR62, WDR73
29. WDR90, WIPF1, WIPF2, WIPI1, WNK1, WRAP73, XRCC2, YES1, YPEL5, ZFYVE19, ZFYVE26, ZMYND10, ZNF185, ZNF207, ZNF365, ZW10, ZYX

Category: Cytoskeleton